Pathway figure: The possible mechanisms used by M
Paper: Notch Signaling Pathway Expression in the Skin of Leprosy Patients: Association With Skin and Neural Damage. Héctor Serrano-Coll, et al. Front Immunol. 2020;11:368. PMC7096478, F7
Text mining of the figure suggests these Homo sapiens genes: JAG1, NOTCH1, APC, HES1, CD4

Caption: Hypothetical model of the possible mechanisms used by M. leprae to modulate the expression of the Notch signaling pathway in the epidermis and their consequences. This figure shows how M. leprae could be related to the basement lamina (laminin receptor–dystroglycan complex) of the keratinocytes. The proliferation of M. leprae inside of these cells could induce a chronic inflammatory process that would reduce the glycosylation of the Notch receptor and its interaction with the ligand Jagged-1. This fact could induce aberrant signaling and reduced expression of Hes-1, affecting the activation of the protein P-63, the differentiation of the keratinocytes, and the innate and adaptative immune response against M. leprae.
